Reaction: 4-deoxy-beta-D-gluc-4-enuronosyl-(1,3)-N-acetyl-D-galactosamine-4-sulfate 4-sulfohydrolase
KEGG reaction R03517

Equation:
4-Deoxy-beta-D-gluc-4-enuronosyl-(1,3)-N-acetyl-D-galactosamine 4-sulfate + H2O <=> 4-Deoxy-beta-D-gluc-4-enuronosyl-(1,3)-N-acetyl-D-galactosamine + Sulfate

Compounds:
* H2O (C00001, H2O)
* Sulfate (C00059, H2SO4)
* 4-Deoxy-beta-D-gluc-4-enuronosyl-(1,3)-N-acetyl-D-galactosamine (C01310, C14H21NO11)
* 4-Deoxy-beta-D-gluc-4-enuronosyl-(1,3)-N-acetyl-D-galactosamine 4-sulfate (C04864, C14H21NO14S)

Substrate-product pairs:
* 4-Deoxy-beta-D-gluc-4-enuronosyl-(1,3)-N-acetyl-D-galactosamine / 4-Deoxy-beta-D-gluc-4-enuronosyl-(1,3)-N-acetyl-D-galactosamine 4-sulfate (RC00231)

Enzymes:
* chondro-4-sulfatase (EC 3.1.6.9)

Cross-references:
* RHEA: 11447
